Source: MetaCyc pathway diagram

Processes:
1. homoisoalliin => (E)-1-butenesulfenate + 2-aminoprop-2-enoate
   catalysed by: alliinase
2. (E)-1-butenesulfenate => (Z)-butanethial S-oxide
   catalysed by: lachrymatory factor synthase

The pathway described above is: (Z)-butanethial-S-oxide biosynthesis

Identifier: PWY-6900
